# Rix1 complex
Type: complex
Organism: Homo sapiens
Identifier: SIGNOR-C373
Members: NOL9, PELP1, WDR18, SENP3, TEX10

Targets:
1. Rix1 complex (complex) up-regulates Ribosome biogenesis (phenotype) (indirect). PMID 22190736